# Ethinamate
KEGG compound C07832

## Properties
* Formula: C9H13NO2
* Exact mass: 167.0946
* Mol weight: 167.20

## Comment
* Same as: D00703

## Cross-references
* CAS: 126-52-3
* PubChem: 10034
* ChEBI: 4884
* NIKKAJI: J2.513E
